Regulon: CcpA regulon
Species: Lactobacillus casei ATCC 334
Database: RegPrecise 3
Biological process: Carbon catabolism
Effector: HPr, phosphocarrier protein; Fructose-1,6-bisphosphate
Regulator family: LacI
Regulator locus tag: LSEI_0809
Regulog: CcpA - Lactobacillaceae
Regulator type: Transcription factor
Size: 69 genes in 31 operons
Method: comparative genomics reconstruction; positions are relative to the first gene's start codon

Regulated operons:
Operon ccpA
  Site: AGTAAAACGCTTGCAT at -94 (score 4)
  ccpA (LSEI_0809): Carbon catabolism global transcriptional regulator CcpA, LacI family
Operon spxB
  Sites: GTTTAAGCGTTTTATA at -149 (score 4); ATGAAAGGGCTTGCAT at -92 (score 4.4)
  spxB (LSEI_1784): Pyruvate oxidase (EC 1.2.3.3)
Operon glgB-glgC-glgD-glgA-glgP-amy1
  Sites: TTGTAATCGCTGTTAA at -230 (score 4.1); CAGTAAGCGGTTACAA at -208 (score 4.4)
  glgB (LSEI_2040): 1,4-alpha-glucan (glycogen) branching enzyme, GH-13-type (EC 2.4.1.18)
  glgC (LSEI_2039): Glucose-1-phosphate adenylyltransferase (EC 2.7.7.27)
  glgD (LSEI_2038): Glucose-1-phosphate adenylyltransferase (EC 2.7.7.27)
  glgA (LSEI_2037): Glycogen synthase, ADP-glucose transglucosylase (EC 2.4.1.21)
  glgP (LSEI_2036): Glycogen phosphorylase (EC 2.4.1.1)
  amy1 (LSEI_2035): Neopullulanase (EC 3.2.1.135)
Operon glpK-glpD-glpF
  Site: CTGGAAACGCTTTCAT at -51 (score 4.7)
  glpK (LSEI_0662): Glycerol kinase (EC 2.7.1.30)
  glpD (LSEI_0661): Alpha-glycerophosphate oxidase (EC 1.1.3.21)
  glpF (LSEI_0660): Glycerol uptake facilitator protein
Operon rbsR-rbsD-rbsA-rbsC-LSEI_0310
  Site: TTGACAGCGCTTCCAA at -88 (score 4.5)
  rbsR (LSEI_0306): Ribose operon transcriptional regulator, LacI family
  rbsD (LSEI_0307): Ribose ABC transport system, high affinity permease RbsD (TC 3.A.1.2.1)
  rbsA (LSEI_0308): Ribose ABC transport system, ATP-binding protein RbsA (TC 3.A.1.2.1)
  rbsC (LSEI_0309): Ribose ABC transport system, permease protein RbsC (TC 3.A.1.2.1)
  LSEI_0310: Ribose ABC transport system, periplasmic ribose-binding protein RbsB (TC 3.A.1.2.1)
Operon ndk
  Site: ATGAAAACGATGAAAA at -108 (score 4)
  ndk (LSEI_0748): Nucleoside diphosphate kinase (EC 2.7.4.6)
Operon nplT
  Site: TTGATAACGGTAACAA at -80 (score 4.4)
  nplT (LSEI_0980): Neopullulanase (EC 3.2.1.135)
Operon pts20B-pts20A
  Sites: TTGAAAACGCTTGTAA at -89 (score 4.6); CAGAAAACGATTACAT at -39 (score 4.3)
  pts20B (LSEI_2817): PTS system, cellobiose-specific IIB component (EC 2.7.1.69)
  pts20A (LSEI_2818): PTS system, cellobiose-specific IIA component (EC 2.7.1.69)
Operon mtlA-mtlR-mtlF-mtlD
  Site: TTGTCAGCGATTACAT at -65 (score 4.5)
  mtlA (LSEI_2888): Mannitol-specific PTS system, IIBC component (EC 2.7.1.69)
  mtlR (LSEI_2887): Mannitol operon antiterminator, BglG family
  mtlF (LSEI_2886): Mannitol-specific PTS system, mannitol-specific IIA component (EC 2.7.1.69)
  mtlD (LSEI_2885): Mannitol-1-phosphate 5-dehydrogenase (EC 1.1.1.17)
Operon LBA0143
  Site: TTGAATGCGGTTACAA at -90 (score 4.8)
  LBA0143 (LSEI_2769): Maltodextrin glucosidase (EC 3.2.1.20); Alpha-glucosidase, family 31 of glycosyl hydrolase
Operon lplA1
  Site: TCGAAATCGCTTTCTT at -101 (score 4.1)
  lplA1 (LSEI_1473): Lipoate-protein ligase A
Operon pdhA-pdhB-pdhC-pdhD
  Sites: AATAAAACGCTTGCAA at -111 (score 4.2); TTGTAAAGATTTTCAT at -68 (score 4.1)
  pdhA (LSEI_1305): Dihydrolipoamide dehydrogenase complex (EC 1.8.1.4), E1 component alpha-subunit
  pdhB (LSEI_1306): Dihydrolipoamide dehydrogenase complex (EC 1.8.1.4), E1 component beta-subunit
  pdhC (LSEI_1307): Dihydrolipoamide dehydrogenase complex (EC 1.8.1.4), E2 component
  pdhD (LSEI_1308): Dihydrolipoamide dehydrogenase complex (EC 1.8.1.4), E3 component
Operon treR-treA-treP
  Sites: TTAAAAGCGTTTAAAC at -90 (score 4.2); GTGAAAGCGATTTCTG at -27 (score 4.3)
  treR (LSEI_0629): Trehalose utilization transcriptional regulator TreR, GntR family
  treA (LSEI_0630): Trehalose-6-phosphate hydrolase (EC 3.2.1.93)
  treP (LSEI_0631): Trehalose-specific PTS system, EIIABC component (EC 2.7.1.69)
Operon fmpA-fmpB-fmpC-fmpD-fmpE
  Site: TTGTAAGCGTTAACCT at -200 (score 4.5)
  fmpA (LSEI_0559): Predicted mannose specific PTS system, IIA component
  fmpB (LSEI_0560): Predicted mannose specific PTS system, IIB component
  fmpC (LSEI_0561): Predicted mannose specific PTS system, IIC component
  fmpD (LSEI_0562): Predicted mannose specific PTS system,
  fmpE (LSEI_0563): Predicted mannose specific PTS system, putative EII component
Operon cad
  Site: GAGAAAGCGCTTATAA at -115 (score 4.5)
  cad (LSEI_2296): Predicted pheromone precursor lipoprotein, related to Cad
Operon simA
  Site: TTGAAACCGCTTGCAT at -105 (score 4.9)
  simA (LSEI_0369): Maltose-6'-phosphate glucosidase (EC 3.2.1.122)
Operon lulA-lulC-lulB
  Sites: TTATAAACGCTTTCAG at -79 (score 4.6); TTGGAATCGTTTTAAT at -30 (score 4.5)
  lulA (LSEI_2070): Lactate utilization protein A
  lulC (LSEI_2069): Lactate utilization protein C
  lulB (LSEI_2068): Lactate utilization protein B
Operon gabD
  Site: AAGGGAGCGTTTTCAA at -18 (score 4.1)
  gabD (LSEI_2278): Succinate-semialdehyde dehydrogenase [NAD] (EC 1.2.1.24); Succinate-semialdehyde dehydrogenase [NADP+] (EC 1.2.1.16)
Operon pepQ
  Site: ATGCAAGCGTTTTACT at -229 (score 4.2)
  pepQ (LSEI_0808): Xaa-Pro dipeptidase (EC 3.4.13.9)
Operon mapA-pgmB
  Site: ATGATAGCGGTAACAT at -127 (score 4.5)
  mapA (LSEI_0982): Maltose phosphorylase (EC 2.4.1.8) / Trehalose phosphorylase (EC 2.4.1.64)
  pgmB (LSEI_0983): Beta-phosphoglucomutase (EC 5.4.2.6)
Operon fbp
  Sites: CTGAAACCGTATACAA at -81 (score 4.3); AAGGAAGCTGTTTCAT at -14 (score 4.1)
  fbp (LSEI_2045): Fructose-1,6-bisphosphatase, Bacillus type (EC 3.1.3.11)
Operon ldh
  Site: CTGGAAACGCTTACGT at -193 (score 4)
  ldh (LSEI_2549): L-lactate dehydrogenase (EC 1.1.1.27)
Operon gntP
  Site: TTGTAAGCGATTTCTT at -43 (score 4.9)
  gntP (LSEI_0229): H+/gluconate symporter related permease
Operon yxjF-adc-ydgI
  Site: TTGAAAGCGCTATCGT at -98 (score 4.7)
  yxjF (LSEI_0715): Predicted short-chain alcohol dehydrogenase
  adc (LSEI_0716): Probable acetoacetate decarboxylase
  ydgI (LSEI_0717): Putative NAD(P)H nitroreductase
Operon lacX
  Site: TTGAATGCGTTTTCGT at -36 (score 4.5)
  lacX (LSEI_2598): Aldose 1-epimerase
Operon LSEI_0949
  Site: TTGAGCGCGTTTTCAA at -102 (score 3.9)
  LSEI_0949: Phosphoglucosamine mutase (EC 5.4.2.10) / Phosphomannomutase (EC 5.4.2.8)
Operon ulaG-ulaC-ulaA-ulaB-ulaD
  Site: TTGTAAGCGTATCCAG at -69 (score 4.2)
  ulaG (LSEI_2739): Probable L-ascorbate-6-phosphate lactonase UlaG (EC 3.1.1.-) (L-ascorbate utilization protein G)
  ulaC (LSEI_2738): Ascorbate-specific PTS system, EIIA component (EC 2.7.1.-)
  ulaA (LSEI_2737): Ascorbate-specific PTS system, EIIC component
  ulaB (LSEI_2736): Ascorbate-specific PTS system, EIIB component (EC 2.7.1.69)
  ulaD (LSEI_2735): 3-keto-L-gulonate 6-phosphate decarboxylase (EC 4.1.1.85)
Operon galK-galE-galT-galR-galM
  Site: ATAAAAACGGTTACAA at -65 (score 4.7)
  galK (LSEI_0664): Galactokinase (EC 2.7.1.6)
  galE (LSEI_0665): UDP-glucose 4-epimerase (EC 5.1.3.2)
  galT (LSEI_0666): Galactose-1-phosphate uridylyltransferase (EC 2.7.7.10)
  galR (LSEI_0667): Galactose utilization transcriptional regulator GalR, LacI family
  galM (LSEI_0668): Aldose 1-epimerase (EC 5.1.3.3)
Operon LSEI_0634
  Site: ATGAAATCGGATACAT at -140 (score 4.5)
  LSEI_0634: L-lactate dehydrogenase (EC 1.1.1.27)
Operon pgi
  Site: ATGAAACCACTCTCAT at -62 (score 4)
  pgi (LSEI_1126): Glucose-6-phosphate isomerase (EC 5.3.1.9)
Operon sorD-srlM
  Site: ATGTAACGGCTTATAT at -304 (score 4.1)
  sorD (LSEI_2729): Sorbitol-6-phosphate 2-dehydrogenase (EC 1.1.1.140)
  srlM (LSEI_2728): Sorbitol operon transcription regulator
